Organism: Homo sapiens
Source: Ramilowski location, location

Members (45):
CASP8AP2, CDK9, CHEK2, CHFR, CIITA, DAPK3, DAXX, EIF3E, EIF4ENIF1, ELF4, HIPK2, HIRA, IKBKE, KAT6A, MAGEA2B, MAPK7, MKNK2, NBN, NFE2, PATL1, PIAS2, PIAS4, PML, PTEN, RDM1, RFWD3, RNF4, RPA2, RPAIN, SATB1, SIRT1, SP100, SP3, SUMO1, SUMO2, TCF7L2, TDP2, TERT, THAP1, TOPORS, TP53, TP53INP1, TP53INP2, UBN1, USP7

Category: pml body